Glycyrrhizinate
KEGG compound C02284
Also called: Glycyrrhizin; Glycyrrhizic acid; (3beta,20beta)-20-Carboxy-11-oxo-30-norolean-12-en-3-yl 2-O-beta-D-glucuronosyl-beta-D-glucosiduronic acid

## Properties
Formula: C42H62O16
Exact mass: 822.4038
Mol weight: 822.93

## Reactions
Glycyrrhizinate + H2O <=> 1,2-beta-D-Glucuronosyl-D-glucuronate + Glycyrrhetinate (R03906, EC 3.2.1.128)

## Classification
Lipids > PR  Prenol lipids > PR01 Isoprenoids > PR0106 C30 isoprenoids (triterpenes) > PR010615 Oleanane triterpenoids
Phytochemical compounds > Terpenoids > Triterpenoids (C30) > Oleananes
Glycosides > O-glycosides > Saponins > Triterpenoid
Dietary phytochemicals [br08012.html] > Other phytochemicals

## Comment
Previously considered that the glycoside bound to C-3 of the aglycon had the alpha-configuration (CAS: 1405-86-3)
Same as: D00157

## Cross-references
CAS: 1405-86-3 103000-77-7
PubChem: 5341
ChEBI: 15939 29807
LIPIDMAPS: LMPR0106150013
KNApSAcK: C00003522
NIKKAJI: J1.238F J126.638A
